Caption: Schematic diagram of the metabolic pathway related to the effects of different concentrations of C-8-O-β-D-glu on L-02 cells. The metabolites in red represented the potential biomarkers identified in this research. The arrows next to the metabolites represented their change trends in each drug group. The substances in the green box represented the enzymes needed for the reaction.
Paper: A Cell-Based Metabonomics Approach to Investigate the Varied Influences of Chrysophanol-8-O-β-D-Glucoside With Different Concentrations on L-02 Cells. Meichen Liu, et al. Front Pharmacol. 2018;9:1530. PMC6333758, F11
Pathway figure: Schematic diagram of the metabolic pathway related to the effects of different concentrations of C-8-O-Beta-D-glu on L-02 cells
